MAP3K7 (mitogen-activated protein kinase kinase kinase 7)
Signalling relations curated in SPIKE. Organism: Homo sapiens.

- Member of: ATAC-type  (complex); ATAC-(p/CAF) (complex); Viral dsRNA:TLR3:TRIF:TRAF6:TAK1:TAB1:TAB2 Complex (complex)
- Upstream: TRAF6 activates (+) MAP3K7 by ubiquitination [Kawai 2006, PMID 16410796]
- Upstream: TAB1 activates (+) MAP3K7 by physical interaction [Brown 2005, PMID 16289117]
- Upstream: TAB2 activates (+) MAP3K7 by physical interaction [Hinz 2010, PMID 20932475] [Morlon 2005, PMID 16251197]
- Upstream: TRAF2 activates (+) MAP3K7 by ubiquitination [Fan 2010, PMID 20038579]
- Upstream: MAP3K7 activates (+) MAP3K7 by phosphorylation [Li 2010, PMID 19775907]
- Upstream: TAB1 activates (+) the regulation of MAP3K7 by MAP3K7 by physical interaction, acting on MAP3K7 [Li 2010, PMID 19775907]
- Upstream: Tabs activates (+) MAP3K7 by physical interaction [Li 2010, PMID 19775907]
- Upstream: CAMK2 activates (+) MAP3K7 by phosphorylation [Sugimura 2010, PMID 21181886] [Ishitani 2003, PMID 12482967]
- Downstream: MAP3K7 activates (+) MAP2K4 by phosphorylation. Generated from PID catalysis pid_i_200484_activator_1 and reaction (pid_i_200484) [Li 2003, PMID 12556533]
- Downstream: MAP3K7 activates (+) IKK by phosphorylation, acting on IKBKB [Moynagh 2005, PMID 16006187]
- Downstream: MAP3K7 activates (+) MKK3/6 by phosphorylation [Wu 2004, PMID 14764989]
- Downstream: MAP3K7 activates (+) IKBKG by phosphorylation [Shinohara 2005, PMID 16301747]
- Downstream: MAP3K7 activates (+) MAPK8 by phosphorylation [Sanna 2002, PMID 11865055]
- Downstream: MAP3K7 regulates (effect not stated) NLK by phosphorylation. Extracted automatically from Kegg XML filespath:hsa04310
- Downstream: MAP3K7 activates (+) IKBKB by phosphorylation [Shinohara 2005, PMID 16301747]
- Downstream: MAP3K7 activates (+) HIPK2 by phosphorylation [Kanei-Ishii 2004, PMID 15082531]
- Downstream: MAP3K7 activates (+) NLK. Extracted automatically from Kegg XML filespath:hsa04520 [van Dijk 2000, PMID 11071635] [Lin 2001, PMID 11404460] [Kanei-Ishii 2004, PMID 15082531] [Thmmes 1999, PMID 10377264] [Gaughan 2005, PMID 15640443] [Ishitani 1999, PMID 10391247] [Blume-Jensen 1993, PMID 7693453] [Yoshida 2000, PMID 10823839] [Henkler 2003, PMID 12709429]
- Downstream: MAP3K7 activates (+) MAP3K7 by phosphorylation [Li 2010, PMID 19775907]
- Downstream: MAP3K7 activates (+) MAP3K14 by phosphorylation [Ninomiya-Tsuji 1999, PMID 10094049]
- Interacts with: DDX5 (Y2H) [PMID 14743216, 17145710]; PPP6C [PMID 17079228]; PPP2CA [PMID 18299321]; H4C9 (Y2H) [PMID 17145710]; IRAK1 [PMID 12242293]; HSPA1A (Y2H) [PMID 14743216, 17145710]; FLNA (Y2H) [PMID 14743216, 17145710]; HSPA9 (Y2H) [PMID 14743216, 17145710]; CAD (Y2H) [PMID 14743216, 17145710]; FKBP5 (Y2H) [PMID 14743216, 17145710]; IARS1 (Y2H) [PMID 14743216, 17145710]; TUBB (IP) [PMID 14743216]; COPS5 (Y2H) [PMID 20936779]; CNTN2 (IP) [PMID 17363973]; HSPA1L (Y2H) [PMID 14743216, 17145710]; CLTC (Y2H) [PMID 14743216, 17145710]; IKBKG (IP) [PMID 17363973]; MAPK8IP1 [PMID 16840345]; MALT1 (IP) [PMID 17948050]; ACTG1 (IP) [PMID 14743216]; FBXW5 [PMID 17244613]; ENO1 (Y2H) [PMID 14743216, 17145710]; CALM3 (IP) [PMID 14743216]; CHUK (Y2H) [PMID 2547194, 17145710]; STAT3 (Y2H) [PMID 15764709, 17145710]
- Interacts with: MAP3K7 (IP) [PMID 14743216]; MAP3K7 (IP) [PMID 14743216]; HSP90AB1 (Y2H) [PMID 14743216, 17145710]; HSPA5 (Y2H) [PMID 14743216, 17145710]; TUBB2B (Y2H) [PMID 14743216, 17145710]; EPRS1 (Y2H) [PMID 14743216, 17145710]; NLK (Y2H) [PMID 17145710]; HGS (IP) [PMID 16713569]; CDC37 (Y2H) [PMID 14743216, 17145710]; H4C15 (IP) [PMID 14743216]; HSPA8 (Y2H) [PMID 14743216, 17145710]; MAP3K14 (Y2H) [PMID 10094049, 17145710]; DARS1 (Y2H) [PMID 14743216, 17145710]; ELP1 (Y2H) [PMID 10094049, 17145710]; TRAF2 (Y2H) [PMID 12547194, 14743216, 17145710]; TRAF6 (Y2H) [PMID 17145710, 19232515, 21245467]; TAB3 (Y2H) [PMID 14633987, 14743216, 17145710]; TUBA3C (Y2H) [PMID 14743216, 17145710]; PELI3 (Y2H) [PMID 17145710]; MAP2K7 (IP) [PMID 17110930]; RUVBL1 (Y2H) [PMID 14743216, 17145710]; SMAD7 [PMID 12589052]; TUBB4A (IP) [PMID 14743216]; HSP90AA1 (Y2H) [PMID 14743216, 17145710]; ACTB (Y2H) [PMID 17145710]
- Interacts with: UBC [PMID 16845370]; TAB1 (Y2H) [PMID 14743216, 17145710, 17560374]; RPS3 (Y2H) [PMID 14743216, 17145710]; NUDT21 (Y2H) [PMID 14743216, 17145710]; IKBKB [PMID 12547194, 17363973]; RUVBL2 (Y2H) [PMID 14743216, 17145710]; DNAJA1 (Y2H) [PMID 14743216, 17145710]; CARD11 [PMID 16301747]; MAP4K1 [PMID 10224067]; TAB2 (Y2H) [PMID 14633987, 14743216, 17145710]